Reaction: D Leucine [side 1] = D Leucine [side 2]
Mass and charge balanced. Transport between compartments.
Compounds:
- D Leucine (MNXM1093272; biggM:leu__D)

The same reaction in each source database:
- BiGG: D Leucine [periplasm] = D Leucine [extracellular]
- BiGG: D Leucine [model boundary] = D Leucine [extracellular]

Names: D leucine transport via diffusion extracellular to periplasm; D Leucine exchange

Source identifiers: BiGG DLEUtex, BiGG EX_leu__D_e
MetaNetX MNXR155838
